Reaction catalysed:
- Release of an N-terminal tripeptide from a polypeptide
Cofactors recorded on its proteins: Ca(2+) (15)

Swiss-Prot proteins (25 in 13 organisms):
- Arabidopsis thaliana (Mouse-ear cress): CRSP (Q9LNU1), TPP2 (F4JVN6)
- Arthroderma otae (strain ATCC MYA-4605 / CBS 113480) (Microsporum canis): SED1 (C5FHK0), SED2 (C5FBW2), SED3 (C5FTQ5), SED4 (C5FRX4)
- Aspergillus fumigatus (strain ATCC MYA-4609 / CBS 101355 / FGSC A1100 / Af293) (Neosartorya fumigata): sed1 (Q70DX9), sed2 (Q70J59), sed3 (Q70GH4), sed4 (Q4WQU0), sed5 (Q4WGU1)
- Bos taurus (Bovine): TPP2 (A5PK39)
- Caenorhabditis elegans: tpp-2 (Q09541)
- Drosophila melanogaster (Fruit fly): TppII (Q9V6K1)
- Homo sapiens (Human): TPP2 (P29144)
- Mus musculus (Mouse): Tpp2 (Q64514)
- Oryza sativa subsp. japonica (Rice): TPP2 (Q6ESI7)
- Rattus norvegicus (Rat): Tpp2 (Q64560)
- Schizosaccharomyces pombe (strain 972 / ATCC 24843) (Fission yeast): tpp2 (Q9UT05)
- Trichophyton mentagrophytes (strain ATCC MYA-4681 / CBS 112371) (Arthroderma benhamiae): SED2 (D4ANG0), SED3 (D4AK75), SED4 (D4AIK6)
- Trichophyton verrucosum (strain HKI 0517): SED2 (D4DBH6), SED3 (D4D7N6), SED4 (D4D9U2)

This is EC 3.4.14.10, tripeptidyl-peptidase II.
Other names: tripeptidyl aminopeptidase; tripeptidyl peptidase
Class: Hydrolases (EC 3.-.-.-) > Acting on peptide bonds (peptidases) (EC 3.4.-.-) > Dipeptidyl-peptidases and tripeptidyl-peptidases (EC 3.4.14.-)
Comments:
- A cytosolic enzyme active at neutral pH.
- Inhibited by diisopropyl fluorophosphate.
- Belongs to peptidase family S8.
- Formerly EC 3.4.14.8.
